Reaction: (4R)-7-Hydroxy-4-isopropenyl-7-methyl-2-oxo-oxepanone <=> (3R)-3-Isopropenyl-6-oxoheptanoate
KEGG reaction R09392

[Equation]
(4R)-7-Hydroxy-4-isopropenyl-7-methyl-2-oxo-oxepanone <=> (3R)-3-Isopropenyl-6-oxoheptanoate

[Compounds]
  (3R)-3-Isopropenyl-6-oxoheptanoate (C11405, C10H16O3)
  (4R)-7-Hydroxy-4-isopropenyl-7-methyl-2-oxo-oxepanone (C19079, C10H16O3)

[Substrate-product pairs]
  (3R)-3-Isopropenyl-6-oxoheptanoate / (4R)-7-Hydroxy-4-isopropenyl-7-methyl-2-oxo-oxepanone (RC02521)

[Pathways]
  Limonene degradation (map00903)
  Microbial metabolism in diverse environments (map01120)

[Enzymes]
  monocyclic monoterpene ketone monooxygenase (EC 1.14.13.105)

[Comment]
  spontaneous (following R06400)

[Cross-references]
  RHEA: 54883
